Reaction: ATP + Glycolate + (R)-Pantoate <-> Unknown + Diphosphate + AMP (SABIO-RK)

Mycobacterium tuberculosis: pantoate---beta-alanine ligase (EC 6.3.2.1), panC (P9WIL5). Source: Steady-State and Pre-Steady-State Kinetic Analysis of Mycobacterium tuberculosis Pantothenate Synthetase (PMID 11669627).
  ATP + (R)-Pantoate + Glycolate => AMP + Diphosphate + Unknown; rate law Ping Pong Bi Bi; recombinant; pH 7.8, 25 °C; Km(Glycolate) 0.108 ± 0.049 M, concentration(ATP) 0.01 M, kcat/Km(Glycolate) 0.38 M^-1 s^-1, concentration((R)-Pantoate) 0.005 M, kcat 0.04 ± 0.01 s^-1